Pathway figure: Several metabolic mechanisms may provide an advantage to Tregs in the tumor microenvironment
Paper: Immunometabolic Checkpoints of Treg Dynamics: Adaptation to Microenvironmental Opportunities and Challenges. Ilenia Pacella, et al. Front Immunol. 2019;10:1889. PMC6718556, F5
Candidate Homo sapiens genes, from OCR of the figure and alias matching: GCK, FAS, CD36
Candidate Mus musculus genes, from OCR of the figure and alias matching: Gck, fa, Fas, Cd36, Acc

Caption: Several metabolic mechanisms may provide an advantage to Tregs in the tumor microenvironment. The tumor microenvironment poses several hurdles to T cells, like hypoxia, glucose restriction, and acidosis. Tregs resist to these obstacles through several mechanisms, which involve both glycolysis (blue) and/or mitochondrial metabolism (red). First, intratumoral Tregs capture glucose at high rates (, ), thanks to GLUT1 upregulation, and display a glycolytic program and activity ex vivo (): thus, Tregs may suppress the glycolytic metabolism in effector T cells (light blue) in the tumor microenvironment also through glucose sequestration (). The usage of GCK instead of hexokinase in glycolysis may endow Tregs to resist in a low-glucose environment (). Hypoxia triggers HIF1α activation in Tregs, which promotes glycolysis and thus indirectly fosters the oxidation of fatty acids captured through CD36 and other translocators (). Tregs are more resistant to lactate overload, based on their ability to convert lactate into pyruvate thanks to the modulation of LDH by Foxp3 (). Mitochondrial metabolism plays a key role in tumor-Treg expansion and function: indeed, mitochondrial complex III (RISP) dictates the ability of Tregs to suppress anti-tumor immunity (). We have found that intratumoral effector Tregs, expressing TNFR superfamily members, performed fatty acid synthesis through ACC and this pathway was involved in their expansion and function (). Whether TNFRSF signals can impact on glycolytic and/or mitochondrial metabolism in Tregs remains to be elucidated.
